CPD-5167 (cpd24560) in ModelSEED biochemistry

formula C144H238N2O57P2, charge -2, mass 2970.0; SMILES CC(=O)N[C@H]1[C@H](O[C@H]2[C@H](O)[C@@H](NC(C)=O)[C@@H](OP(=O)([O-])OP(=O)([O-])OCCC(C)CC/C=C(/C)CC/C=C(/C)CC/C=C(/C)CC/C=C(/C)CC/C=C(/C)CC/C=C(/C)CC/C=C(/C)CC/C=C(/C)CC/C=C(/C)CC/C=C(/C)CC/C=C(/C)CC/C=C(/C)CC/C=C(\C)CC/C=C(\C)CCC=C(C)C)O[C@@H]2CO)O[C@H](CO)[C@@H](O[C@@H]2O[C@H](CO[C@H]3O[C@H](CO[C@H]4O[C@H](CO)[C@@H](O)[C@H](O)[C@@H]4O)[C@@H](O)[C@H](O[C@H]4O[C@H](CO)[C@@H](O)[C@H](O)[C@@H]4O[C@H]4O[C@H](CO)[C@@H](O)[C@H](O)[C@@H]4O)[C@@H]3O)[C@@H](O)[C@H](O[C@H]3O[C@H](CO)[C@@H](O)[C@H](O)[C@@H]3O[C@H]3O[C@H](CO)[C@@H](O)[C@H](O)[C@@H]3O[C@H]3O[C@H](CO)[C@@H](O)[C@H](O)[C@@H]3O)[C@@H]2O)[C@@H]1O; InChIKey YRUUGXZUKTWFST-HPIDHRFDSA-L

Synonyms: a (mannosyl)8-(N-acetylglucosaminyl)2-diphosphodolichol; alpha-D-Man-a-(1->2)-alpha-D-Man-(1->2)-alpha-D-Man-(1->3)-[alpha-D-Man-(1->2)-alpha-D-Man-(1->3)-[alpha-D-Man-(1->6)]-alpha-D-Man-(1->6)]-beta-D-Man-(1->4)-beta-D-GlcNAc-(1->4)-alpha-D-GlcNAc-diphosphodolichol; an {alpha-D-mannosyl-(1->2)-alpha-D-mannosyl-(1->2)-alpha-D-mannosyl-(1->3)-[alpha-D-mannosyl-(1->2)-alpha-D-mannosyl-(1->3)-[alpha-D-mannosyl-(1,6)]-alpha-D-mannosyl-(1,6)]-beta-D-mannosyl-(1->4)-N-acetyl-beta-D-glucosaminyl-(1->4)-N-acetyl-D-glucosaminyl}diphosphodolichol; {alpha-D-mannosyl-(1->2)-alpha-D-mannosyl-(1->2)-alpha-D-mannosyl-(1->3)-[alpha-D-mannosyl-(1->2)-alpha-D-mannosyl-(1->3)-[alpha-D-mannosyl-(1,6)]-alpha-D-mannosyl-(1,6)]-beta-D-mannosyl-(1->4)-N-acetyl-beta-D-glucosaminyl-(1->4)-N-acetyl-D-glucosaminyl}diphosphodolichol

MetaCyc CPD-5167

Formed in:
- CPD-171 + CPD-5166 <=> H+ + CPD-5167 + DOLICHOLP (rxn24091, EC 2.4.1.260)
Consumed in:
- CPD-171 + CPD-5167 <=> H+ + CPD-5168 + DOLICHOLP (rxn24093, EC 2.4.1.261)